Ortholog: TetR/AcrR family transcriptional regulator, transcriptional repressor NalC
KEGG ortholog K18130
Symbol: nalC

## Pathways
- beta-Lactam resistance (map01501)

## Functional classification
- KEGG Orthology (KO) > Brite Hierarchies > Protein families: genetic information processing > Transcription factors
- Transcription factors > Prokaryotic type > Helix-turn-helix > TetR/AcrR family

## Genes in model organisms
- Pseudomonas aeruginosa PAO1: nalC

## Cross-references
- COG: COG1309

## References
- Cao L et al. MexAB-OprM hyperexpression in NalC-type multidrug-resistant Pseudomonas aeruginosa: identification and characterization of the nalC gene encoding a repressor of PA3720-PA3719. Mol Microbiol 53:1423-36 (2004) doi:10.1111/j.1365-2958.2004.04210.x
- Fernandez L and Hancock RE. Adaptive and mutational resistance: role of porins and efflux pumps in drug resistance. Clin Microbiol Rev 25:661-81 (2012) doi:10.1128/CMR.00043-12
